Text mining of the figure suggests these Homo sapiens genes: ECM1, ENO1, GRB2, SOS1

Caption: Schematic diagram illustrating that increased osteoblast‐derived ECM1 from the bone microenvironment of BMPC patients induced by ENZ treatment, interacts with the ENO1 receptor on the prostate cancer cell membrane, further recruiting adapter proteins including GRB2 and SOS1, which activates the downstream MAPK signaling pathway to promote the proliferation of PCa cells and induce anti‐androgen resistance
Paper: Osteoblast‐Derived ECM1 Promotes Anti‐Androgen Resistance in Bone Metastatic Prostate Cancer. Xinwen Wang, et al. Adv Sci (Weinh). 2025 Jan;12(2). PMC11727142, F9
Pathway figure: Osteoblast‐Derived ECM1 Promotes Anti‐Androgen Resistance in Bone Metastatic Prostate Cancer
